Caption: Overview of selection strategy. (A) The Dictyostelium UMP synthase, Pyr56, is an essential component of the de novo uracil synthesis pathway. However, Pyr56 also catalyzes the conversion of the prodrug 5-FOA to toxic 5-FU, leading to cell death. (B) A fusion protein containing the UMP synthase Pyr56 fused to a polyglutamine-expanded fragment of Htt exon 1 and a fluorescent reporter GFP will remain soluble in pyr56-KO cells. Following chemical mutagenesis, cells which lose function of a polyglutamine aggregation suppressing factor will demonstrate aggregation of the fusion protein. Sequestration of Pyr56 activity by protein aggregation confers resistance to 5-FOA, allowing for selection of polyQ aggregation mutants.
Paper: Development of a Positive Selection High Throughput Genetic Screen in Dictyostelium discoideum. Felicia N. Williams, et al. Front Cell Dev Biol. 2021;9:725678. PMC8418117, F1
Pathway figure: Development of a Positive Selection High Throughput Genetic Screen in Dictyostelium discoideum
